Pathway figure: NKG2D signalling pathways
Paper: Beyond Stressed Self: Evidence for NKG2D Ligand Expression on Healthy Cells. Robert A. Eagle, et al. Curr Immunol Rev. 2009 Feb;5(1):22-34. PMC2713595, F4
Text mining of the figure suggests these Homo sapiens genes: TYROBP, PIK3CD, PIK3CG, PIK3R5, HCST, IL2, GRB2, PIK3CA, PIK3CB, SYK, IL15, IL18, PIK3R6, PIK3R4, PIK3R3

Caption: An overview of the different NKG2D signalling pathways (arrows) in mice and humans and the consequences of their interaction with different receptor pathways, e.g. ITAM, and microenvironmental signals, e.g. cytokines, is presented. In mice, NKG2D can associate with either DAP10 (NKG2D-S or -L) or DAP12 (NKG2D-S) [, ]. In humans, NKG2D only associates with DAP10 []. In resting human NK cells, some receptors can induce cellular activation directly, e.g. CD16 []. Other NK receptors, such as NKG2D, NKp46, 2B4 or DNAM require priming with cytokines, such as IL-2, IL-15 and IL-18 to induce activation in resting NK cells []. NKG2D can also induce cellular activation by synergising with other receptor pathways (Synergy), in this case ITAM receptors, e.g. NKp46 or NKG2D-S/DAP12 complexes []. The consequences of classical activation in NK cells is induction of cellular cytoxicity or cytokine production e.g. interferon-γ. It is not known whether these pathways can induce regulatory activity directly in different NKG2D+ immune cell-types e.g. Treg. In some scenarios (*) this cytotoxicity may not just being directed towards tumours or virus-infected cells and may be targeted towards activated T cells or activated macrophages to downregulate potentially harmful immune responses [, , ]. Sustained/chronic NKG2D signalling can induce NKG2D receptor endocytosis and downregulation or cross-tolerisation of unrelated NK receptor pathways [-]. Evidence exists for an NKG2D-mediated pathway that could be involved in regulatory responses or tolerance induction in different cell-types, such as regulatory T cells, NKT and γδT cells. It is not known whether an NKG2D signalling pathway exists that can induce these non-classical responses directly in different immune cell-types (dotted arrow).
